Causal activity model. Organism: Danio rerio.

1. activity of dsc2l [mutant phenotype: PMID 33784018]
   is causally upstream of or within heart contraction [mutant phenotype: PMID 33784018]
Other statements:
- dsc2l
- heart contraction
- molecular_function

Gene products: dsc2l

Model: enabled by dsc2l Drer